MNXR160521: reaction in the MetaNetX namespace

Reaction: 41 Beta hydroxy dodecanoic acid + 15 Decanoic acid + 48 Dodecanoic acid + 17 Heptadecanoic acid + 16 Heptadecenoic acid + 281 Hexadecanoic acid + 192 Hexadecenoic acid + 8 Octadecanoic acid + 375 Octadecenoic acid + 3 Pentadecanoic acid + 3 Tetradecanoic acid + 1000 2-hexadecanoyl-sn-glycero-3-phosphoethanolamine = 1000 1,2-dihexadecanoyl-sn-glycero-3-phosphoethanolamine
Not balanced or not checked.

The same reaction in each source database:
- BiGG PEPHL: 2-Acyl-sn-glycero-3-phosphoethanolamine (n-C16:0) + 0.015 Decanoic acid + 0.048 Dodecanoic acid + 0.003 Tetradecanoic acid + 0.003 Pentadecanoic acid + 0.281 Hexadecanoic acid + 0.192 Hexadecenoic acid + 0.017 Heptadecanoic acid + 0.016 Heptadecenoic acid + 0.008 Octadecanoic acid + 0.375 Octadecenoic acid + 0.041 Beta hydroxy dodecanoic acid = Phosphatidylethanolamine (dihexadecanoyl, n-C16:0)
